Organism: Homo sapiens
Cofactors: Heme
EC: 1.14.99.1
Copies in the complex: 2

Function:
May play an important role in regulating or promoting cell proliferation in some normal and neoplastically transformed cells.

Reactions catalysed:
Etoposide => Etoposide ortho-quinone

Enzyme or complex: Prostaglandin G/H synthase 1 (PTGS1, UniProt P23219)